Compound: 1,3-Diphenylpropane
KEGG compound C14581

[Properties]
Formula: C15H16
Exact mass: 196.1252
Mol weight: 196.2875

[Cross-references]
CAS: 1081-75-0
PubChem: 17395581
ChEBI: 34060
NIKKAJI: J110.632E
